RHEA:73763: L-tryptophan + L-alanine + 2 ATP = cyclo(L-tryptophyl-L-alanyl) + 2 ADP + 2 phosphate + 2 H(+)

Left side:
- L-tryptophan [L-tryptophan zwitterion]: CHEBI:57912; formula C11H12N2O2, charge 0; SMILES [NH3+][C@@H](Cc1c[nH]c2ccccc12)C(=O)[O-]
- L-alanine [L-alanine zwitterion]: CHEBI:57972; formula C3H7NO2, charge 0; SMILES C[C@H]([NH3+])C(=O)[O-]
- 2 x ATP [ATP(4−)]: CHEBI:30616; formula C10H12N5O13P3, charge -4; SMILES Nc1ncnc2c1ncn2[C@@H]1O[C@H](COP(=O)([O-])OP(=O)([O-])OP(=O)([O-])[O-])[C@@H](O)[C@H]1O
Right side:
- cyclo(L-tryptophyl-L-alanyl): CHEBI:193002; formula C14H15N3O2, charge 0; SMILES C[C@@H]1NC(=O)[C@H](Cc2c[nH]c3ccccc23)NC1=O
- 2 x ADP [ADP(3−)]: CHEBI:456216; formula C10H12N5O10P2, charge -3; SMILES Nc1ncnc2c1ncn2[C@@H]1O[C@H](COP(=O)([O-])OP(=O)([O-])[O-])[C@@H](O)[C@H]1O
- 2 x phosphate [hydrogenphosphate]: CHEBI:43474; formula HO4P, charge -2; SMILES O=P([O-])([O-])O
- 2 x H(+) [hydron]: CHEBI:15378; formula H, charge 1; SMILES [H+]
Reaction SMILES (left to right): [NH3+][C@@H](CC1=CNC2=C1C=CC=C2)C(=O)[O-].C[C@H]([NH3+])C(=O)[O-].NC1=NC=NC2=C1N=CN2[C@@H]1O[C@H](COP(=O)([O-])OP(=O)([O-])OP(=O)([O-])[O-])[C@@H](O)[C@H]1O.NC1=NC=NC2=C1N=CN2[C@@H]1O[C@H](COP(=O)([O-])OP(=O)([O-])OP(=O)([O-])[O-])[C@@H](O)[C@H]1O>>C[C@@H]1NC(=O)[C@H](CC2=CNC3=CC=CC=C23)NC1=O.NC1=NC=NC2=C1N=CN2[C@@H]1O[C@H](COP(=O)([O-])OP(=O)([O-])[O-])[C@@H](O)[C@H]1O.NC1=NC=NC2=C1N=CN2[C@@H]1O[C@H](COP(=O)([O-])OP(=O)([O-])[O-])[C@@H](O)[C@H]1O.O=P([O-])([O-])O.O=P([O-])([O-])O.[H+].[H+]
Status: approved, chemically balanced.

Enzymes curated in Swiss-Prot (2 proteins, 2 organisms):
- Aspergillus cristatus (Chinese Fuzhuan brick tea-fermentation fungus) (Eurotium cristatum): criC, Nonribosomal peptide synthetase criC (A0A1E3B0T2; physiological direction left-to-right; experimental; PMID:35843946)
- Aspergillus ruber (strain CBS 135680): echPS, Nonribosomal peptide synthetase echPS (A0A017SQ41; physiological direction left-to-right; by similarity)

Literature: PMID:35843946
